L-Norleucine
KEGG compound C01933
Also called: L-Aminohexanoic acid; L-Aminohexanoate; L-2-Aminohexanoic acid; L-2-Aminohexanoate; (S)-2-Aminohexanoic acid

[Properties]
- Formula: C6H13NO2
- Exact mass: 131.0946
- Mol weight: 131.17

[Reactions]
- L-Norleucine + 2-Oxoglutarate <=> 2-Oxohexanoic acid + L-Glutamate (R03053, EC 2.6.1.67)

[Classification]
- Lipids > FA  Fatty acyls > FA01 Fatty Acids and Conjugates > FA0110 Amino fatty acids

[Cross-references]
- CAS: 327-57-1
- PubChem: 5038
- ChEBI: 18347 21203
- LIPIDMAPS: LMFA01100042
- PDB-CCD: NLE[PDBj]
- J-GLOBAL: J9.189H
